Synthetic biology-inspired genetic circuits for caffeine-induced gene expression
Caffeine-inducible gene switches controlling experimental diabetes. Daniel Bojar, et al. Nat Commun. 2018;9:2318. PMC6008335, Fig. 1

Synthetic biology-inspired genetic circuits for caffeine-induced gene expression. a Caffeine-inducible protein dimerization system based on the camelid-derived single-domain antibody aCaffVHH. aCaffVHH homodimerizes in the presence of caffeine and can be used to reconstitute synthetic transcription factors or signaling cascades that fine-tune caffeine-responsive gene expression. b Caffeine-sensing circuit based on the heterodimerization of aCaffVHH-TetR (pDB307) and aCaffVHH-VPminx4 (pDB335), leading to direct transcriptional activation. The caffeine dose-response relationship was quantified with the reporter gene SEAP (PtetO7-SEAP-pASV40, pMF111). c Caffeine-sensing circuit based on the IL13 receptor and the JAK/STAT6 pathway. Caffeine-induced heterodimerization of aCaffVHH-IL13Rα1 (pDB323) and aCaffVHH-IL4Rα (pDB324) leads to phosphorylation of STAT6 (pLS16) by JAK kinases and subsequent transcriptional activation of the STAT6-responsive promoter PSTAT6. The caffeine dose-response relationship was quantified with the reporter gene SEAP (PSTAT6-SEAP-pASV40, pLS12). d Caffeine-sensing circuit based on the MAPK pathway. Caffeine-induced homodimerization of mFGFR1405-822-aCaffVHH (pDB395) led to phosphorylation of MEK1/2 and downstream signaling of the MAPK cascade. Rewiring the signaling cascade through the hybrid transcription factor TetR-Elk1 (MKp37) led to expression of the reporter gene SEAP (PtetO7-SEAP-pASV40, pMF111), enabling quantification of the caffeine dose-response relationship. e Caffeine-sensing circuit based on the Epo receptor and the JAK/STAT3 pathway. Caffeine-induced homodimerization of aCaffVHH-EpoRm-IL-6RBm (pDB306) leads to phosphorylation of STAT3 by JAK kinases and subsequent transcriptional activation of the STAT3-responsive promoter PSTAT3. The caffeine dose-response relationship was quantified with the reporter gene SEAP (PSTAT3-SEAP-pASV40, pLS13). Data in (b–e) are shown as the mean in bar graphs and symbols indicate individual data points. The data displayed represent three independent experiments (n = 3)

Candidate Homo sapiens genes, from OCR of the figure and alias matching: STAT6, IL13RA1, STAT3, ELK1
